Transport systems of one family in the Transporter Classification Database (Putative transport proteins).

Uncharacterized protein of 406 aas and 8 TMSs.
  Example: UP of Lokiarchaeum sp. GC14_75
  Protein: KKK40206 - KKK40206.1 hypothetical protein Lokiarch_53340 - Lokiarchaeum sp. GC14_75 - 10 TMS

Uncharacterized putative AAT family protein of 467 aas and 11 TM
  Example: UP of uncultured Desulfovibrio sp.
  Protein: SCM71074.1 - Amino acid transporter, AAT family - uncultured Desulfovibrio sp. - 11 TMS

Uncharacterized protein of 363 aas and 10 TMSs.
  Example: UP of Rhodococcus fascians
  Protein: WP_080739295 - WP_080739295.1 hypothetical protein - Rhodococcus fascians - 10 TMS

Uncharacterized protein of 415 aas and 11 TMSs.
  Example: UP of Anaerosporomusa subterranea
  Protein: WP_066240849.1 - hypothetical protein - Anaerosporomusa subterranea - 9 TMS

Name of this entry: The Uncharacterized Prokaryotic Protein of 8 - 11 TMS (UPP8-11) Family (TC 9.B.290).